isotrichodiol (cpd35094) in ModelSEED biochemistry

formula C15H24O3, charge 0, mass 252.353; SMILES CC1=CC(O)[C@@](C)([C@@]2(C)CC(O)CC23CO3)CC1; InChIKey HSNDHTWRPMEHJK-XGBAVSCCSA-N

MetaCyc CPD-18383

Formed in:
- O2 + Reduced flavin + 12,13-epoxy-9,10-trichoene-2-ol <=> H2O + H+ + Flavin + isotrichodiol (rxn41706, EC 1.14.4.-)
Consumed in:
- isotrichodiol <=> H2O + 12,13-epoxytrichothec-9-ene (rxn44023)
- O2 + Reduced flavin + isotrichodiol <=> H2O + H+ + Flavin + isotrichotriol (rxn46306)